ModelSEED biochemistry: compounds

Mannopine (cpd16485): formula C11H22N2O8, charge 0, mass 310.0; SMILES NC(=O)CC[C@H]([NH2+]C[C@@H](O)[C@@H](O)[C@H](O)[C@H](O)CO)C(=O)[O-]; InChIKey VPRLICVDSGMIKO-SZWOQXJISA-N; synonyms (2S)-5-amino-5-oxo-2-[[(2R,3R,4R,5R)-2,3,4,5,6-pentahydroxyhexyl]amino]pentanoic acid; N-1-(D-mannityl)-L-glutamine; D-mannitol, 1-((4-amino-1-carboxy-4-oxobutyl)amino)-1-deoxy-, (S)-; KEGG C16692; MetaCyc CPD-15773
Plastoquinone-1 (cpd16487): formula C13H16O2, charge 0, mass 204.0; SMILES C=C(C)C=Cc1cc(O)c(C)c(C)c1O; InChIKey RMMCDRKZFZQCHK-UHFFFAOYSA-N; KEGG C16694; reaction: Plastoquinol-1 + 2 Oxidized plastocyanin <=> 2 H+ + 2 Reduced plastocyanin + Plastoquinone-1 (rxn11995)
Generic lipid content (cpd16488): formula C20H28O, charge 0, mass 284.0; reaction: 6.06e-05 phosphatidylethanolamine ditetradecanoyl + 5.57e-05 phosphatidylethanolamine dihexadecanoyl + 5.15e-05 phosphatidylethanolamine dioctadecanoyl + 5.78e-05 Phosphatidylglycerol ditetradecanoyl + 5.33e-05 Phosphatidylglycerol dihexadecanoyl + 4.95e-05 Phosphatidylglycerol dioctadecanoyl + 5.35e-05 Diisoheptadecanoylphosphatidylethanolamine + 5.35e-05 Dianteisoheptadecanoylphosphatidylethanolamine + 6.06e-05 Diisotetradecanoylphosphatidylethanolamine + 5.8e-05 Diisopentadecanoylphosphatidylethanolamine + 5.8e-05 Dianteisopentadecanoylphosphatidylethanolamine + 5.57e-05 Diisohexadecanoylphosphatidylethanolamine + 5.14e-05 Diisoheptadecanoylphosphatidylglycerol + 5.14e-05 Dianteisoheptadecanoylphosphatidylglycerol + 5.78e-05 Diisotetradecanoylphosphatidylglycerol + 5.55e-05 Diisopentadecanoylphosphatidylglycerol + 5.55e-05 Dianteisopentadecanoylphosphatidylglycerol + 5.33e-05 Diisohexadecanoylphosphatidylglycerol + 2.85e-05 Palmitoylcardiolipin (B. subtilis) + 3.11e-05 Myristoylcardiolipin (B. subtilis) + 2.63e-05 Stearoylcardiolipin (B. subtilis) + 2.74e-05 Isoheptadecanoylcardiolipin (B. subtilis) + 2.74e-05 Anteisoheptadecanoylcardiolipin (B. subtilis) + 2.97e-05 Isopentadecanoylcardiolipin (B. subtilis) + 2.97e-05 Anteisopentadecanoylcardiolipin (B. subtilis) + 2.85e-05 Isohexadecanoylcardiolipin (B. subtilis) <=> Generic lipid content (rxn11921)
Gram negative cell wall (cpd16489): formula C20H30O, charge 0, mass 286.0; reaction: 0.000129 lipopolysaccharide (Ecoli) + 0.000505 Peptidoglycan polymer (n subunits) <=> 0.000505 Peptidoglycan polymer (n-1 subunits) + Gram negative cell wall (rxn11922)
Gram positive cell wall (cpd16490): formula C20H28O2, charge 0, mass 300.0; reaction: 1.25e-05 tcam + 0.000168 Peptidoglycan polymer (n subunits) + 1.99e-05 glycerol teichoic acid (n=45), linked, unsubstituted + 1.44e-05 glycerol teichoic acid (n=45), linked, D-ala substituted + 1.07e-05 glycerol teichoic acid (n=45), linked, glucose substituted + 0.167 Lipoteichoic acid content <=> 0.000213 Peptidoglycan polymer (n-1 subunits) + Gram positive cell wall (rxn11923)
Mercury mercaptide (cpd16491): formula HgR2S2, charge 0, mass 267.0; SMILES *[S][Hg][S]*; KEGG C01731
Reduced insulin (cpd16492): formula C10H14N3O6R, charge -2, mass 273.0; KEGG C02288; reaction: 2 GSH + Insulin <=> Oxidized glutathione + Reduced insulin (rxn11967)
4-O-beta-D-Glucosyl-sinapate (cpd16493): formula C17H21O10, charge -1, mass 385.0; reaction: UDP-glucose + Sinapate <=> UDP + H+ + 4-O-beta-D-Glucosyl-sinapate (rxn12174)
Oligouronide with 4-deoxy-alpha-L-erythro-hex-4-enopyranuronosyl group (cpd16495): formula C12H14O12, charge -2, mass 350.0; KEGG C05392; reaction: Alginate <=> Oligouronide with 4-deoxy-alpha-L-erythro-hex-4-enopyranuronosyl group (rxn11993)
Anhalamine (cpd16498): formula C11H16NO3, charge 1, mass 209.0; SMILES COc1cc2c(c(O)c1OC)C[NH2+]CC2; InChIKey DVQVXTPSJBCBJI-UHFFFAOYSA-O; synonyms N-Demethylanhalidine; KEGG C12231; reaction: Dopamine => Anhalamine (rxn12091)
2-Amino-3-methylbenzoate (cpd16502): formula C8H8NO2, charge -1, mass 150.0; SMILES Cc1cccc(C(=O)[O-])c1N; InChIKey WNAJXPYVTFYEST-UHFFFAOYSA-M; synonyms 3 -methylanthranilic acid; 3-methylanthranilate; KEGG C16571; MetaCyc CPD0-1490; reaction: 2,6-DMA => 2-Amino-3-methylbenzoate (rxn12034)
Dolichotheline (cpd16504): formula C10H17N3O, charge 0, mass 195.0; SMILES CC(C)CC(=O)NCCc1c[nH]cn1; InChIKey IYVCRLBHSDTDKL-UHFFFAOYSA-N; KEGG C16696; reaction: Dolichotheline => L-Histidine + Isovaleric acid (rxn12062)
2-O-(6-Phospho-alpha-mannosyl)-D-glycerate (cpd16506): formula C9H15O12P, charge -2, mass 346.0; BiGG man6pglyc
Anhalonine (cpd16512): formula C13H20NO3, charge 1, mass 237.0; SMILES COc1cc2c(c(OC)c1OC)C(C)[NH2+]CC2; InChIKey VMFUYWSNWQYUTG-UHFFFAOYSA-O; synonyms O-Methylanhalonidine; KEGG C16705; reaction: S-Adenosyl-L-methionine + Anhalonidine <=> S-Adenosyl-homocysteine + H+ + Anhalonine (rxn12092)
4-hydroxydihydrocinnamaldehyde (cpd16513): formula C9H10O2, charge 0, mass 148.0; SMILES O=CCCc1ccc(O)cc1; InChIKey REEQXZCFSBLNDH-UHFFFAOYSA-N; synonyms 3-(p-Hydroxyphenyl)propanal; KEGG C16706; reaction: (S)-Autumnaline => Dopamine + 4-hydroxydihydrocinnamaldehyde (rxn12093)
Kreysigine (cpd16520): formula C22H28NO5, charge 1, mass 385.0; SMILES COc1cc2c3c(c1O)-c1c(cc(OC)c(OC)c1OC)CCC3[NH+](C)CC2; InChIKey SXGHNTVPXYHQSN-UHFFFAOYSA-O; KEGG C16714; reaction: S-Adenosyl-L-methionine + Floramultine <=> S-Adenosyl-homocysteine + H+ + Kreysigine (rxn12101)
Cinchonamine (cpd16530): formula C19H25N2O, charge 1, mass 297.0; SMILES C=C[C@H]1C[NH+]2CCC1C[C@H]2c1[nH]c2ccccc2c1CCO; InChIKey YAUKSCGKZYUZRH-JRSKDTKFSA-O; KEGG C16727; reaction: 2 H+ + Corynantheal <=> Cinchonamine (rxn12141)
Ester sulfate (cpd16541): formula O4RS, charge -1, mass 850.0; SMILES *OS(=O)(=O)[O-]; synonyms Sulfuric monoester; KEGG C16738; reaction: GSH + Ester sulfate <=> Sulfate + H+ + R-S-Glutathione (rxn12155)
Allohydroxy-L-lysine (cpd16542): formula C6H15N2O3, charge 1, mass 163.0; SMILES [NH3+]C[C@@H](O)CC[C@H]([NH3+])C(=O)[O-]; InChIKey YSMODUONRAFBET-WHFBIAKZSA-O; synonyms (2S,5S)-2,6-diamino-5-hydroxyhexanoate; (5S)-5-hydroxy-L-lysine; 2,6-diamino-2,3,4,6-tetradeoxy-D-threo-hexonate; L-threo-5-hydroxylysine; allo-Hydroxy-L-lysine; KEGG C16742; MetaCyc CPD-14225
Phosphoallohydroxy-L-lysine (cpd16543): formula C6H14N2O6P, charge -1, mass 242.0; SMILES [NH3+]C[C@H](CC[C@H]([NH3+])C(=O)[O-])OP(=O)([O-])[O-]; InChIKey WLPXLNNUXMDSPG-WHFBIAKZSA-M; KEGG C16743
Spongothymidine (cpd16544): formula C10H14N2O6, charge 0, mass 258.0; SMILES Cc1cn([C@@H]2O[C@H](CO)[C@@H](O)[C@@H]2O)c(=O)[nH]c1=O; InChIKey DWRXFEITVBNRMK-JAGXHNFQSA-N; KEGG C16744
Spongouridine (cpd16545): formula C9H12N2O6, charge 0, mass 244.0; SMILES O=c1ccn([C@@H]2O[C@H](CO)[C@@H](O)[C@@H]2O)c(=O)[nH]1; InChIKey DRTQHJPVMGBUCF-CCXZUQQUSA-N; KEGG C16745
Spergualin (cpd16546): formula C17H40N7O4, charge 3, mass 406.0; SMILES NC(=[NH2+])NCCCC[C@H](O)CC(=O)N[C@@H](O)C(=O)NCCCC[NH2+]CCC[NH3+]; InChIKey GDVNLLJNADMLLR-BBRMVZONSA-Q; KEGG C16747
Acetylgitaloxin (cpd16548): formula C44H66O16, charge 0, mass 850.0; SMILES CC(=O)O[C@H]1C[C@H](O[C@H]2[C@@H](O)C[C@H](O[C@H]3[C@@H](O)C[C@H](O[C@H]4CC[C@@]5(C)[C@H](CC[C@@H]6[C@@H]5CC[C@]5(C)[C@@H](C7=CC(=O)OC7)[C@@H](OC=O)C[C@]65O)C4)O[C@@H]3C)O[C@@H]2C)O[C@H](C)[C@H]1O; InChIKey IWYJZMJWGNUJBE-NUOBOPNQSA-N; synonyms Acetyldiginatin; Acetyldigitoxin; Acetylgitoxin; Diacetyldigoxin; alpha-Acetylgitaloxin; KEGG C16749, G02557
Acetylintermedine (cpd16549): formula C17H27NO6, charge 0, mass 341.0; SMILES CC(=O)O[C@@H]1CCN2CC=C(COC(=O)C(O)(C(C)C)[C@@H](C)O)[C@H]12; InChIKey RKDOFSJTBIDAHX-CYHLAULCSA-N; KEGG C16750
Aflatoxin G1 (cpd16552): formula C17H12O7, charge 0, mass 328.0; SMILES COc1cc2c(c3oc(=O)c4c(c13)CCOC4=O)[C@@H]1C=CO[C@@H]1O2; InChIKey XWIYFDMXXLINPU-WNWIJWBNSA-N; KEGG C16755; MetaCyc CPD-10178; reaction: O-Methylsterigmatocystin => Aflatoxin G1 (rxn25627)
(Z)-Ajoene (cpd16554): formula C9H14OS3, charge 0, mass 234.0; SMILES C=CCSS/C=C\CS(=O)CC=C; InChIKey IXELFRRANAOWSF-ALCCZGGFSA-N; KEGG C16757
(E)-Ajoene (cpd16555): formula C9H14OS3, charge 0, mass 234.0; SMILES C=CCSS/C=C/CS(=O)CC=C; InChIKey IXELFRRANAOWSF-FNORWQNLSA-N; KEGG C16758
Aloe emodin anthrone (cpd16557): formula C15H11O4, charge -1, mass 256.0; SMILES [O-]c1c2c(O)cccc2cc2cc(CO)cc(O)c12; InChIKey ONUOTCIEIGLGIY-UHFFFAOYSA-M; KEGG C16760
Neosurugatoxin (cpd16558): formula C30H34BrN5O15, charge 0, mass 784.0; SMILES C[C@@]1(O)C2=Nc3c([nH]c(=O)[nH]c3=O)NC[C@H]2[C@H](C(=O)O[C@@H]2[C@@H](O)[C@@H](O)[C@@H](O)[C@H](O)[C@H]2O[C@@H]2OC[C@@H](O)[C@H](O)[C@H]2O)[C@]12C(=O)Nc1cc(Br)ccc12; InChIKey BQGIDCZWFREXJV-FERWQKPKSA-N; KEGG C16761
Luteoskyrin (cpd16559): formula C30H22O12, charge 0, mass 572.0; SMILES Cc1cc(O)c2c(c1O)C(=O)C13C(=C(O)C4C(O)C1C1C(O)C3C(=O)C3C(=O)c5c(O)cc(C)c(O)c5C(=O)C341)C2=O; InChIKey HEVPGYHSIDRQRS-UHFFFAOYSA-N; KEGG C16763
Rugulosin (cpd16560): formula C30H22O10, charge 0, mass 540.0; SMILES Cc1cc(O)c2c(c1)C(=O)C13C(=C(O)C4C(O)C1C1C(O)C3C(=O)C3C(=O)c5c(O)cc(C)cc5C(=O)C341)C2=O; InChIKey JJKBKDRZKQSQSI-UHFFFAOYSA-N; KEGG C16764
Citrinin (cpd16561): formula C13H13O5, charge -1, mass 249.0; SMILES CC1=C2C(=CO[C@H](C)[C@H]2C)C([O-])=C(C(=O)O)C1=O; InChIKey CQIUKKVOEOPUDV-IYSWYEEDSA-M; KEGG C16765
Citreoviridin (cpd16562): formula C23H30O6, charge 0, mass 402.0; SMILES COc1cc(=O)oc(/C=C/C=C/C=C/C(C)=C/[C@]2(C)O[C@H](C)[C@](C)(O)[C@H]2O)c1C; InChIKey JLSVDPQAIKFBTO-OMCRQDLASA-N; KEGG C16766; MetaCyc CPD-11925
Pyriculol (cpd16563): formula C14H16O4, charge 0, mass 248.0; SMILES C/C=C/[C@H](O)[C@H](O)/C=C/c1cccc(O)c1C=O; InChIKey YUQDGJSYYKKISE-COOXUBAGSA-N; synonyms 2-((1E,5E)-(3R,4S)-3,4-dihydroxy-hepta-1,5-dienyl)-6-hydroxy-benzaldehyde; 2-[(1E,3R,4S,5E)-3,4-dihydroxy-1,5-heptadienyl]-6-hydroxybenzaldehyde; 2-[(1E,3R,4S,5E)-3,4-dihydroxyhepta-1,5-dien-1-yl]-6-hydroxybenzaldehyde; KEGG C16788; ChEBI 80728; reaction: Sulfur-Acceptors + dihydropyriculol <=> 2 H+ + Pyriculol + Donor-H2 (rxn55574)
Coronatine (cpd16565): formula C18H24NO4, charge -1, mass 318.0; SMILES CC[C@H]1C=C(C(=O)N[C@@]2(C(=O)[O-])C[C@@H]2CC)[C@H]2CCC(=O)[C@H]2C1; InChIKey FMGBNISRFNDECK-CZSBRECXSA-M; synonyms cyclopropanecarboxylic acid; KEGG C16790; MetaCyc CPD-7081
Panaxytriol (cpd16566): formula C17H26O3, charge 0, mass 278.0; SMILES C=C[C@@H](O)C#CC#CC[C@@H](O)[C@H](O)CCCCCCC; InChIKey RDIMTXDFGHNINN-BRWVUGGUSA-N; KEGG C16792
Difenacoum (cpd16567): formula C31H24O3, charge 0, mass 443.0; SMILES O=c1c(C2CC(c3ccc(-c4ccccc4)cc3)Cc3ccccc32)c(O)oc2ccccc12; InChIKey NZOWVZVFSVRNOR-UHFFFAOYSA-N; KEGG C16807
Isosilybin (cpd16568): formula C25H22O10, charge 0, mass 482.0; SMILES COc1cc(C2Oc3ccc([C@H]4Oc5cc(O)cc(O)c5C(=O)[C@@H]4O)cc3OC2CO)ccc1O; InChIKey FDQAOULAVFHKBX-DBMPWETRSA-N; KEGG C16808
Isovaltrate (cpd16569): formula C22H30O8, charge 0, mass 422.0; SMILES CC(=O)O[C@H]1C=C2C(COC(=O)CC(C)C)=CO[C@@H](OC(=O)CC(C)C)[C@@H]2[C@@]12CO2; InChIKey XLACUABANMZLCJ-KVJIRVJXSA-N; KEGG C16809
Bioresmethrin (cpd16570): formula C22H26O3, charge 0, mass 338.0; SMILES CC(C)=C[C@@H]1[C@@H](C(=O)OCc2coc(Cc3ccccc3)c2)C1(C)C; InChIKey VEMKTZHHVJILDY-UXHICEINSA-N; KEGG C16810
Valeranone (cpd16571): formula C15H26O, charge 0, mass 222.0; SMILES CC(C)[C@H]1CC[C@@]2(C)CCCC(=O)[C@@]2(C)C1; InChIKey HDVXJTYHXDVWQO-NWANDNLSSA-N; KEGG C16813
alpha-Cadinene (cpd16572): formula C15H24, charge 0, mass 204.0; SMILES CC1=C[C@@H]2[C@@H](CC1)C(C)=CC[C@H]2C(C)C; InChIKey QMAYBMKBYCGXDH-KKUMJFAQSA-N; synonyms (+)-alpha-cadinene; (-)-alpha-cadinene; (-)-cadina-4,9-diene; (1S,4aR,8aR)-1,2,4a,5,6,8a-hexahydro-4,7-dimethyl-1-(1-methylethyl)naphthalene; (1S,4aR,8aR)-4,7-dimethyl-1-(propan-2-yl)-1,2,4a,5,6,8a-hexahydronaphthalene; KEGG C16815; MetaCyc CPD-8788; ChEBI 80749; reaction: Farnesyldiphosphate => PPi + alpha-Cadinene (rxn25016)
Neotigogenin (cpd16574): formula C27H44O3, charge 0, mass 416.0; SMILES C[C@H]1CC[C@@]2(OC1)O[C@H]1C[C@H]3[C@@H]4CC[C@H]5C[C@@H](O)CC[C@]5(C)[C@H]4CC[C@]3(C)[C@H]1[C@@H]2C; InChIKey GMBQZIIUCVWOCD-PUHUBZITSA-N; KEGG C16819